EC 3.1.1.60: bis(2-ethylhexyl)phthalate esterase

Reaction catalysed:
- bis(2-ethylhexyl)phthalate + H2O = 2-ethylhexan-1-ol + 2-ethylhexyl phthalate + H(+)
Comments:
- Also acts on 4-nitrophenyl esters, with optimum acyl chain length C6 to C8.
Class: Hydrolases (EC 3.-.-.-) > Acting on ester bonds (EC 3.1.-.-) > Carboxylic ester hydrolases (EC 3.1.1.-)
Rhea reactions: bis(2-ethylhexyl)phthalate + H2O = 2-ethylhexan-1-ol + 2-ethylhexyl phthalate + H(+) (RHEA:15529)
